Compound: Hemiacetal
KEGG compound C01707

Properties:
Formula: CH2O2R2

Cross-references:
PubChem: 4845
